EC 2.1.1.257: tRNA (pseudouridine54-N1)-methyltransferase (BRENDA)
Synonyms: COG 1901, COG1901, DUF358, DUF358/Mj1640, Emg1, Hvo_1989, m1-pseudouridine methyltransferase, m1G, m1PSI methyltransferase, M3U, Mja_1640, MjNep1, Nep1, Pfam DUF358, pseudouridine N1-specific methyltransferase, pseudouridine-N1-specific methyltransferase, ribosome assembly factor Nep1, SAM-dependent N1-pseudouridine methyltransferase, TrmY, TrmY protein

Protein in Methanocaldococcus jannaschii: trmY (Q59034) (gene Mj1640) [Chen 2010, Chatterjee 2012]; nep1 (Q57977) [Wurm 2010]; trmY (Q59034) [Wurm 2012]
Natural substrates and products in Methanocaldococcus jannaschii: S-adenosyl-L-methionine + pseudouridine54 in tRNA -> S-adenosyl-L-homocysteine + N1-methylpseudouridine54 in tRNA [Wurm 2012, Chatterjee 2012]
Substrates and products in Methanocaldococcus jannaschii: SAM-binding pocket Asp157 or Glu183 from its own monomer or Ser43 from the associate monomer probably plays the catalytic role for RNA methylation, RNA-binding residues and putative active site, overview [Chen 2010]; substrate specificity analysis by NMR binding and affinity study for RNA, overview. The enzyme is highly specific for pseudouridine. Methanocaldococcus jannaschii Nep1 binds to the yeast Nep1 RNA consensus sequence [Wurm 2010]; S-adenosyl-L-methionine + pseudouridine in 5'-GAUPsiCAACGCC-3' -> S-adenosyl-L-homocysteine + N1-methylpseudouridine in 5'-GAUmethylPsiCAACGCC-3' [Wurm 2010]; S-adenosyl-L-methionine + pseudouridine in 5'-PsiCAACGCC-3' -> S-adenosyl-L-homocysteine + N1-methylpseudouridine in 5'-methylPsiCAACGCC-3' [Wurm 2010]; S-adenosyl-L-methionine + pseudouridine in 5'-UPsiCAACGC--3' -> S-adenosyl-L-homocysteine + N1-methylpseudouridine in 5'-UmethylPsiCAACGC--3' [Wurm 2010]; S-adenosyl-L-methionine + pseudouridine in 5'-UPsiCAACGCC-3' -> S-adenosyl-L-homocysteine + N1-methylpseudouridine in 5'-UmethylPsiCAACGCC-3' [Wurm 2010]; Mja_1640 methylates T-arm resembling tRNAs in vitro. Using synthetic 17 mer RNAs resembling the T-arm of Methanocaldococcus jannaschii tRNATrp that contains a pseudouridine at either position 54, 55, or both, the capability of MjNep1 to methylate these substrates is shown, MjNep1 methylates the substrate with a pseudouridine at position 55 with reasonable efficiency, but markedly slower than its native small ribosomal subunit rRNA-derived substrate, and no methylation is observed for the substrate with pseudouridine at position 54, MjNep1 is incapable of modifying mature H. volcanii tRNAs. MjNep1 is apparently not the pseudouridine-N1 methyltransferase responsible for the tRNA-modification at position 54 in archaeal tRNAs [Wurm 2012]; enzymatic post-transcriptional modifications of selected uridines in tRNA, secondary structure, U54 targets within the highly conserved 7-nt TPSI-loop, overview [Chatterjee 2012]; S-adenosyl-L-methionine + pseudouridine54 in tRNA -> S-adenosyl-L-homocysteine + N1-methylpseudouridine54 in tRNA (methylation of pseudouridine PSI at position 54 of tRNA, in vitro and in vivo reaction, producing m1PSI, in vitro pseudouridylated tRNATrp is used as a substrate) [Chatterjee 2012]
Activators (+) in Methanocaldococcus jannaschii: Methanocaldococcus jannaschii TrmY requires C55 (or possibly U55) in the tRNA to produce m1PSI54 [Chatterjee 2012]
Inhibitors (-) in Methanocaldococcus jannaschii: S-adenosyl-L-homocysteine [Chatterjee 2012]
Function in Methanocaldococcus jannaschii: evolution (the enzyme is a SPOUT-class RNA methyltransferase and belongs to the DUF358 family. The DUF358/Mj1640 protein shows close structural relationship to Nep1, a pseudouridine-N1-specific rRNA methyltransferase) [Chen 2010]; evolution (Nep1 structure reveals a dimer with a fold similar to the SPOUT-class of RNA-methyltransferases) [Wurm 2010]; physiological function (Nep1 acts as a methyltransferase in ribosome biogenesis) [Wurm 2010]; evolution (the enzyme is a member of the SPOUT-class family of RNA methyltransferases, phylogeny of the methyltransferase family, overview) [Wurm 2012]; evolution (m1PSI formation in archaeal tRNAs, overview. The enzyme belongs to Cluster of Orthologous Group, COG, 1901) [Chatterjee 2012]; metabolism (Pus10-mediated PSI54 (and PSI55) formation does not require the presence of TrmY activity, overview) [Chatterjee 2012]; Methanocaldococcus jannaschii TrmY requires C55 (or possibly U55) in the tRNA to produce m1PSI54 [Chatterjee 2012]
Subunits in Methanocaldococcus jannaschii: dimer (Mj1640 forms a dimer, which is mediated by two parallel pairs of alpha-helices oriented almost perpendicular to each other) [Chen 2010]; the enzyme shows a single domain structure consisting of eight-stranded beta-sheets sandwiched by six alpha-helices at both sides. Mj1640 has limited structural extension at its N-terminus, which is unique to this family member, structure modeling based on the crystal structure, overview [Chen 2010]; dimer (Nep1 structure reveals a dimer with a fold similar to the SPOUT-class of RNA-methyltransferases) [Wurm 2010]
Temperature optimum in Methanocaldococcus jannaschii: 65 °C (assay at) [Wurm 2012]
Crystal structure in Methanocaldococcus jannaschii: purified recombinant wild-type and selenmethionine-labeled DUF358/Mj1640 in complex with S-adenosyl-L-methionine, at 20°C, mixing of 0.001 ml of protein solution with 0.001 l of reservoir containing 20% PEG 3350, 25 mM NH4F, 20 mM MgCl2, 100 mM Tris, pH 7.5, X-ray diffraction structure determination and analysis at 1.4 A resolution [Chen 2010]
Cloning in Methanocaldococcus jannaschii: gene Mj1640, expression of wild-type and selenmethionine-labeled enzyme as N-terminally His-tagged protein in Escherichia coli strain Bl21(DE3) [Chen 2010]
Purification in Methanocaldococcus jannaschii: recombinant His-tagged wild-type and selenmethionine-labeled Mj1640 from Escherichia coli strain Bl21(DE3) by nickel affinity chromatography and gel filtration [Chen 2010]
Names used in Methanocaldococcus jannaschii: DUF358/Mj1640 [Chen 2010]; m1-pseudouridine methyltransferase [Chen 2010]; m1G [Chen 2010]; M3U [Chen 2010]; MjNep1 [Wurm 2010]; Nep1 [Wurm 2010]; pseudouridine-N1-specific methyltransferase [Wurm 2010]; ribosome assembly factor Nep1 [Wurm 2010]; COG 1901 [Wurm 2012]; Mja_1640 [Wurm 2012]; Pfam DUF358 [Wurm 2012]; pseudouridine N1-specific methyltransferase [Wurm 2012]; COG1901 [Chatterjee 2012]; DUF358 [Chatterjee 2012]; SAM-dependent N1-pseudouridine methyltransferase [Chatterjee 2012]; TrmY protein [Chatterjee 2012]

Protein in Haloferax volcanii: trmY (D4GTL8) [Wurm 2012]; trmY (D4GTL8) (gene HVO_1989 or trmY) [Chatterjee 2012]
Natural substrates and products in Haloferax volcanii: S-adenosyl-L-methionine + pseudouridine54 in tRNA -> S-adenosyl-L-homocysteine + N1-methylpseudouridine54 in tRNA [Wurm 2012, Chatterjee 2012]
Substrates and products in Haloferax volcanii: enzymatic post-transcriptional modifications of selected uridines in tRNA, secondary structure, U54 targets within the highly conserved 7-nt TPSI-loop, overview [Chatterjee 2012]; S-adenosyl-L-methionine + pseudouridine54 in elongator tRNAMet -> S-adenosyl-L-homocysteine + N1-methylpseudouridine54 in elongator tRNAMet [Chatterjee 2012]; S-adenosyl-L-methionine + pseudouridine54 in tRNA -> S-adenosyl-L-homocysteine + N1-methylpseudouridine54 in tRNA (methylation of pseudouridine PSI at position 54 of tRNA, producing m1PSI, in vitro pseudouridylated tRNATrp is used as a substrate) [Chatterjee 2012]; S-adenosyl-L-methionine + pseudouridine54 in tRNATrp -> S-adenosyl-L-homocysteine + N1-methylpseudouridine54 in tRNATrp [Chatterjee 2012]
Inhibitors (-) in Haloferax volcanii: S-adenosyl-L-homocysteine [Chatterjee 2012]
Function in Haloferax volcanii: evolution (phylogeny of the methyltransferase family, overview) [Wurm 2012]; malfunction (a Hvo_1989 knockout strain lacks N1-methyl pseudouridine modifications at position 54 of its tRNAs, the in-frame deletion of the pseudouridine N1-methyltransferase gene in Haloferax volcanii does not result in a discernable phenotype) [Wurm 2012]; evolution (m1PSI formation in archaeal tRNAs, overview. The enzyme belongs to Cluster of Orthologous Group, COG, 1901) [Chatterjee 2012]; malfunction (deletion of trmY leads to the absence of m1PSI54 in Haloferax volcanii tRNA) [Chatterjee 2012]; metabolism (Pus10-mediated PSI54 (and PSI55) formation does not require the presence of TrmY activity, overview) [Chatterjee 2012]; physiological function (trmY is not essential in Haloferax volcanii) [Chatterjee 2012]
Variants in Haloferax volcanii: expression of the gene VNG1980C encoding COG1901 from Halobacterium sp. strain NRC-1 in Haloferax volcanii strain DHVO_1989 complements the m1PSI minus, enzyme-deficient phenotype of the mutant strain [Chatterjee 2012]
Cloning in Haloferax volcanii: gene trmY or HVO_1989 [Chatterjee 2012]
Names used in Haloferax volcanii: Hvo_1989 [Wurm 2012]; Pfam DUF358 [Wurm 2012]; pseudouridine N1-specific methyltransferase [Wurm 2012]; COG1901 [Chatterjee 2012]; DUF358 [Chatterjee 2012]; TrmY protein [Chatterjee 2012]

Protein in Halobacterium sp.: trmY (Q9HNR6) (gene VNG1980C) [Chatterjee 2012]
Natural substrates and products in Halobacterium sp.: S-adenosyl-L-methionine + pseudouridine54 in tRNA -> S-adenosyl-L-homocysteine + N1-methylpseudouridine54 in tRNA [Chatterjee 2012]
Substrates and products in Halobacterium sp.: enzymatic post-transcriptional modifications of selected uridines in tRNA, secondary structure, U54 targets within the highly conserved 7-nt TPSI-loop, overview [Chatterjee 2012]; S-adenosyl-L-methionine + pseudouridine54 in tRNA -> S-adenosyl-L-homocysteine + N1-methylpseudouridine54 in tRNA (methylation of pseudouridine PSI at position 54 of tRNA, producing m1PSI, in vitro pseudouridylated tRNATrp is used as a substrate) [Chatterjee 2012]
Inhibitors (-) in Halobacterium sp.: S-adenosyl-L-homocysteine [Chatterjee 2012]
Function in Halobacterium sp.: evolution (m1PSI formation in archaeal tRNAs, overview. The enzyme belongs to Cluster of Orthologous Group, COG, 1901) [Chatterjee 2012]
Cloning in Halobacterium sp.: gene VNG1980C, expression of the gene encoding COG1901 from Halobacterium sp. strain NRC-1 in Haloferax volcanii strain DHVO_1989 complements the m1PSI minus, enzyme-deficient phenotype of the mutant strain [Chatterjee 2012]
Names used in Halobacterium sp.: COG1901 [Chatterjee 2012]; DUF358 [Chatterjee 2012]; TrmY protein [Chatterjee 2012]

Protein in Homo sapiens: EMG1 (Q92979) [Wurm 2010]
Function in Homo sapiens: evolution (Nep1 structure reveals a dimer with a fold similar to the SPOUT-class of RNA-methyltransferases) [Wurm 2010]; malfunction (a mutation in the human Nep1 homolog causes Bowen-Conradi syndrome, a severe developmental disorder) [Wurm 2010]; physiological function (Nep1 acts as a methyltransferase in ribosome biogenesis) [Wurm 2010]
Subunits in Homo sapiens: dimer (Nep1 structure reveals a dimer with a fold similar to the SPOUT-class of RNA-methyltransferases) [Wurm 2010]
Names used in Homo sapiens: Emg1 [Wurm 2010]; Nep1 [Wurm 2010]; pseudouridine-N1-specific methyltransferase [Wurm 2010]; ribosome assembly factor Nep1 [Wurm 2010]

Protein in Methanocaldococcus jannaschii DSM 2661: nep1 (Q57977) [Wurm 2010]
Substrates and products in Methanocaldococcus jannaschii DSM 2661: substrate specificity analysis by NMR binding and affinity study for RNA, overview. The enzyme is highly specific for pseudouridine. Methanocaldococcus jannaschii Nep1 binds to the yeast Nep1 RNA consensus sequence [Wurm 2010]; S-adenosyl-L-methionine + pseudouridine in 5'-GAUPsiCAACGCC-3' -> S-adenosyl-L-homocysteine + N1-methylpseudouridine in 5'-GAUmethylPsiCAACGCC-3' [Wurm 2010]; S-adenosyl-L-methionine + pseudouridine in 5'-PsiCAACGCC-3' -> S-adenosyl-L-homocysteine + N1-methylpseudouridine in 5'-methylPsiCAACGCC-3' [Wurm 2010]; S-adenosyl-L-methionine + pseudouridine in 5'-UPsiCAACGC--3' -> S-adenosyl-L-homocysteine + N1-methylpseudouridine in 5'-UmethylPsiCAACGC--3' [Wurm 2010]; S-adenosyl-L-methionine + pseudouridine in 5'-UPsiCAACGCC-3' -> S-adenosyl-L-homocysteine + N1-methylpseudouridine in 5'-UmethylPsiCAACGCC-3' [Wurm 2010]

Protein in Halobacterium sp. NRC-1: trmY (Q9HNR6) (gene VNG1980C) [Chatterjee 2012]
Natural substrates and products in Halobacterium sp. NRC-1: S-adenosyl-L-methionine + pseudouridine54 in tRNA -> S-adenosyl-L-homocysteine + N1-methylpseudouridine54 in tRNA [Chatterjee 2012]
Substrates and products in Halobacterium sp. NRC-1: enzymatic post-transcriptional modifications of selected uridines in tRNA, secondary structure, U54 targets within the highly conserved 7-nt TPSI-loop, overview [Chatterjee 2012]; S-adenosyl-L-methionine + pseudouridine54 in tRNA -> S-adenosyl-L-homocysteine + N1-methylpseudouridine54 in tRNA (methylation of pseudouridine PSI at position 54 of tRNA, producing m1PSI, in vitro pseudouridylated tRNATrp is used as a substrate) [Chatterjee 2012]

References:
[Chen 2010] Chen, H.; Yuan, Y. Crystal structure of Mj1640/DUF358 protein reveals a putative SPOUT-class RNA methyltransferase (2010), J. Mol. Cell Biol., 2, 366-374.
[Wurm 2010] Wurm, J.; Meyer, B.; Bahr, U.; Held, M.; Frolow, O.; Koetter, P.; Engels, J.; Heckel, A.; Karas, M.; Entian, K.; Woehnert, J. The ribosome assembly factor Nep1 responsible for Bowen-Conradi syndrome is a pseudouridine-N1-specific methyltransferase (2010), Nucleic Acids Res., 38, 2387-2398.
[Wurm 2012] Wurm, J.; Griese, M.; Bahr, U.; Held, M.; Heckel, A.; Karas, M.; Soppa, J.; Woehnert, J. Identification of the enzyme responsible for N1-methylation of pseudouridine 54 in archaeal tRNAs (2012), RNA, 18, 412-420.
[Chatterjee 2012] Chatterjee, K.; Blaby, I.K.; Thiaville, P.C.; Majumder, M.; Grosjean, H.; Yuan, Y.A.; Gupta, R.; de Crecy-Lagard, V. The archaeal COG1901/DUF358 SPOUT-methyltransferase members, together with pseudouridine synthase Pus10, catalyze the formation of 1-methylpseudouridine at position 54 of tRNA (2012), RNA, 18, 421-433.